1-(3',4',5'-trimethoxyphenyl)-3-(3'',4''-dimethoxy-2'-hydroxyphenyl)propane
Homo sapiens, Comparative Toxicogenomics Database, MeSH C552420

1-(3',4',5'-trimethoxyphenyl)-3-(3'',4''-dimethoxy-2'-hydroxyphenyl)propane results in increased expression of protein:
- BAX, TNFRSF10A, TNFRSF10B (PMID 20674558)

1-(3',4',5'-trimethoxyphenyl)-3-(3'',4''-dimethoxy-2'-hydroxyphenyl)propane results in decreased expression of protein:
- BCL2 (PMID 20674558)

1-(3',4',5'-trimethoxyphenyl)-3-(3'',4''-dimethoxy-2'-hydroxyphenyl)propane results in increased expression of protein modified form:
- BID (PMID 20674558)

1-(3',4',5'-trimethoxyphenyl)-3-(3'',4''-dimethoxy-2'-hydroxyphenyl)propane affects the localization of protein:
- CYCS (PMID 20674558)

1-(3',4',5'-trimethoxyphenyl)-3-(3'',4''-dimethoxy-2'-hydroxyphenyl)propane results in increased cleavage of protein:
- PARP1 (PMID 20674558)

Interactions in context:
- Acetylcysteine results in decreased susceptibility to [1-(3',4',5'-trimethoxyphenyl)-3-(3'',4''-dimethoxy-2'-hydroxyphenyl)propane results in increased expression of BAX protein] (PMID 20674558)
- Acetylcysteine results in decreased susceptibility to [1-(3',4',5'-trimethoxyphenyl)-3-(3'',4''-dimethoxy-2'-hydroxyphenyl)propane results in decreased expression of BCL2 protein] (PMID 20674558)
- 1-(3',4',5'-trimethoxyphenyl)-3-(3'',4''-dimethoxy-2'-hydroxyphenyl)propane results in increased activity of and results in increased cleavage of CASP3 protein (PMID 20674558)
- Acetylcysteine results in decreased susceptibility to [1-(3',4',5'-trimethoxyphenyl)-3-(3'',4''-dimethoxy-2'-hydroxyphenyl)propane results in increased cleavage of CASP3 protein] (PMID 20674558)
- [benzoylcarbonyl-aspartyl-glutamyl-valyl-aspartyl-fluoromethyl ketone results in decreased activity of CASP3 protein] which results in decreased susceptibility to 1-(3',4',5'-trimethoxyphenyl)-3-(3'',4''-dimethoxy-2'-hydroxyphenyl)propane (PMID 20674558)
- 1-(3',4',5'-trimethoxyphenyl)-3-(3'',4''-dimethoxy-2'-hydroxyphenyl)propane results in increased activity of and results in increased cleavage of CASP8 protein (PMID 20674558)
- Acetylcysteine results in decreased susceptibility to [1-(3',4',5'-trimethoxyphenyl)-3-(3'',4''-dimethoxy-2'-hydroxyphenyl)propane results in increased activity of and results in increased cleavage of CASP8 protein] (PMID 20674558)
- [benzyloxycarbonyl-isoleucyl-glutamyl-threonyl-aspartic acid fluoromethyl ketone results in decreased activity of CASP8 protein] which results in decreased susceptibility to 1-(3',4',5'-trimethoxyphenyl)-3-(3'',4''-dimethoxy-2'-hydroxyphenyl)propane (PMID 20674558)
- 1-(3',4',5'-trimethoxyphenyl)-3-(3'',4''-dimethoxy-2'-hydroxyphenyl)propane results in increased activity of and results in increased cleavage of CASP9 protein (PMID 20674558)
- [benzyloxycarbonyl-leucyl-glutamyl-histidyl-aspartic acid fluoromethyl ketone results in decreased activity of CASP9 protein] which results in decreased susceptibility to 1-(3',4',5'-trimethoxyphenyl)-3-(3'',4''-dimethoxy-2'-hydroxyphenyl)propane (PMID 20674558)
- Acetylcysteine results in decreased susceptibility to [1-(3',4',5'-trimethoxyphenyl)-3-(3'',4''-dimethoxy-2'-hydroxyphenyl)propane results in increased cleavage of PARP1 protein] (PMID 20674558)
